MNXR192128: acetyl-CoA:17-O-deacetylvindoline 17-O-acetyltransferase

Reaction: acetyl-CoA + 4-O-deacetylvindoline = vindoline + CoA
Mass and charge balanced.
Compounds:
- acetyl-CoA (MNXM1104266; chebi:57288), C23H34N7O17P3S, charge -4, SMILES CC(=O)SCCNC(=O)CCNC(=O)[C@H](O)C(C)(C)COP(=O)([O-])OP(=O)([O-])OC[C@H]1O[C@@H](N2C=NC3=C2N=CN=C3N)[C@H](O)[C@@H]1OP(=O)([O-])[O-]
- 4-O-deacetylvindoline (MNXM729452; chebi:58461), C23H31N2O5, charge 1, SMILES CC[C@]12C=CC[NH+]3CC[C@@]4(C5=C(C=C(OC)C=C5)N(C)[C@H]4[C@@](O)(C(=O)OC)[C@@H]1O)[C@@H]32
- vindoline (MNXM1108081; chebi:57753), C25H33N2O6, charge 1, SMILES CC[C@]12C=CC[NH+]3CC[C@@]4(C5=C(C=C(OC)C=C5)N(C)[C@H]4[C@@](O)(C(=O)OC)[C@@H]1OC(C)=O)[C@@H]32
- CoA (MNXM727276; chebi:57287), C21H32N7O16P3S, charge -4, SMILES CC(C)(COP(=O)([O-])OP(=O)([O-])OC[C@H]1O[C@@H](N2C=NC3=C2N=CN=C3N)[C@H](O)[C@@H]1OP(=O)([O-])[O-])[C@@H](O)C(=O)NCCC(=O)NCCS
EC numbers: 2.3.1.107 (deacetylvindoline O-acetyltransferase)

The same reaction in each source database:
- KEGG R03230 (acetyl-CoA:17-O-deacetylvindoline 17-O-acetyltransferase): Acetyl-CoA + Deacetylvindoline <=> CoA + Vindoline
- MetaCyc 2.3.1.107-RXN: 17-O-deacetylvindoline + acetyl-CoA => vindoline + coenzyme A
- Rhea 24496: 4-O-deacetylvindoline + acetyl-CoA = vindoline + CoA
- ModelSEED rxn02311 (Acetyl-CoA:17-O-deacetylvindoline 17-O-acetyltransferase; 17-O-deacetylvindoline O-acetyltransferase; 17-O-deacetylvindoline-17-O-acetyltransferase; DAT; R03230; acetyl-CoA-17-O-deacetylvindoline 17-O-acetyltransferase; acetyl-CoA:17-O-deacetylvindoline 17-O-acetyltransferase; acetyl-CoA:deacetylvindoline 4-O-acetyltransferase; acetylcoenzyme A-deacetylvindoline 4-O-acetyltransferase; acetylcoenzyme A:deacetylvindoline 4-O-acetyltransferase; acetylcoenzyme A:deacetylvindoline O-acetyltransferase; deacetylvindoline O-acetyltransferase; deacetylvindoline acetyltransferase): Acetyl-CoA + Deacetylvindoline = CoA + Vindoline
